A biosynthetic gene cluster
Organism: Lysobacter enzymogenes (NCBI taxon 69)
Biosynthetic class: NRPS, Type I
Locus: JN596952.1
Annotation: completeness unknown, quality questionable.

Genes, in cluster order
- AEP18654.1: MbtH-like protein. predicted role: biosynthetic, additional
- AEP18655.1: WAPS2. predicted role: biosynthetic; domain order NRPS-COM_Nterm - Condensation_DCL - AMP-binding - PCP - Condensation_LCL - AMP-binding - PCP - Epimerization - TIGR01720 - Condensation_DCL - AMP-binding - PCP - Epimerization - TIGR01720 - Cglyc - AMP-binding - PCP - Epimerization - TIGR01720 - Cglyc - AMP-binding - nMT - PCP - Thioesterase
- AEP18656.1: WAPS1. predicted role: biosynthetic; domain order Condensation_Starter - AMP-binding - PCP - Condensation_LCL - AMP-binding - PCP - Epimerization - TIGR01720 - Condensation_DCL - AMP-binding - PCP - Condensation_LCL - AMP-binding - PCP - Condensation_LCL - AMP-binding - nMT - PCP - Epimerization - TIGR01720 - Condensation_DCL - AMP-binding - PCP - Condensation_LCL - AMP-binding - PCP - Epimerization - TIGR01720
- AEP18657.1: taurine catabolism dioxygenase. predicted role: biosynthetic, additional; domain order TauD
- AEP18658.1: efflux transporter. predicted role: transport
- AEP18659.1: pectin lyase fold/virulence factor
- AEP18660.1: lytic endopeptidase preproenzyme
- AEP18661.1: TonB-dependent receptor. predicted role: transport
- AEP18662.1: SapC-related protein
- AEP18663.1: Pass1-related protein

Assembly line
Modules named Unk have no recorded position, so they may be out of order or listed twice.
Module Unk01 on AEP18655.1 (NRPS type1): adenylation selecting glutamic acid
Module Unk02 on AEP18655.1 (NRPS type1): adenylation selecting asparagine
Module Unk03 on AEP18655.1 (NRPS type1): adenylation selecting tryptophan
Module Unk04 on AEP18655.1 (NRPS type1): adenylation selecting ornithine
Module Unk05 on AEP18655.1 (NRPS type1): adenylation selecting valine
Module Unk06 on AEP18656.1 (NRPS type1): adenylation selecting serine
Module Unk07 on AEP18656.1 (NRPS type1): adenylation selecting 3R-hydroxyasparagine, asparagine [Structure-based inference; Knock-out studies]
Module Unk08 on AEP18656.1 (NRPS type1): adenylation selecting serine
Module Unk09 on AEP18656.1 (NRPS type1): adenylation selecting glycine
Module Unk10 on AEP18656.1 (NRPS type1): adenylation selecting phenylalanine
Module Unk11 on AEP18656.1 (NRPS type1): adenylation selecting leucine
Module Unk12 on AEP18656.1 (NRPS type1): adenylation selecting ornithine

References: PMID 21930890

This cluster makes WAP-8294A2 (MIBiG BGC0000461).

Compounds
- WAP-8294A2: C73H111N17O21, 1561.8140 Da; SMILES CC(C)CCCC1CC(=O)NC(CO)C(=O)NC(C(O)C(N)=O)C(=O)NC(CO)C(=O)NCC(=O)N(C)C(CC2=CC=CC=C2)C(=O)NC(CC(C)C)C(=O)NC(CCCN)C(=O)NC(CCC(O)=O)C(=O)NC(CC(N)=O)C(=O)NC(CC2=CNC3=C2C=CC=C3)C(=O)NC(CCCN)C(=O)N(C)C(C(C)C)C(=O)O1; bioactivity: antibacterial; database ids npatlas:NPA018076